Reaction: NAD+ + Tetradecanoyl-[acp] <-> NADH + H+ + trans-Tetradec-2-enoyl-[acp] (SABIO-RK)